CRLF2+IL7R
Organism: Homo sapiens

Ligands in cell-cell communication lists:
TSLP (Thymic stromal lymphopoietin): listed by CellChatDB (via LIANA), Cellinker (via LIANA), ICELLNET (via LIANA), LIANA consensus, OmniPath ligrecextra; PMID 11418668